# Cd3e (CD3 antigen, epsilon polypeptide)

Organism: Mus musculus
Source: PhosphoSitePlus regulatory sites

Modified sites with a known effect (2):
- Y170 phosphorylation: PPVPNPDyEPIRKGQ | domain ITAM | function: molecular association, regulation | protein binding: PIK3R1 (induced) | PMID 9312149
- Y181 phosphorylation: RKGQRDLySGLNQRA | domain ITAM | function: molecular association, regulation | protein binding: PIK3R1 (induced) | PMID 9312149

Protein type: Membrane protein, integral; Receptor, misc.
UniProt: P22646
